penicillin G and penicillin V biosynthesis

Organisms with evidence: Penicillium chrysogenum, Aromatoleum evansii, Aspergillus nidulans
Source: MetaCyc
The source copy stores no step order; order and directions below are inferred from shared metabolites.

Reaction steps:
1. penicillin G + phenoxyacetate <=> penicillin V + phenylacetate (EC 2.3.1.-; RXN-17100)
   enzyme: penicillin G transacylase, gene not recorded (protein acyl coenzyme A: isopenicillin N acyltransferase β subunit + acyl coenzyme A: isopenicillin N acyltransferase α subunit)
   enzyme: penicillin G transacylase [Penicillium chrysogenum], encoded by penDE
   follows step 4
2. phenylacetate + ATP + coenzyme A => phenylacetyl-CoA + AMP + diphosphate (EC 6.2.1.30; RXN-10819)
   enzyme: phenylacetate-CoA ligase [Azoarcus evansii], encoded by paaK (Q9L9C1); activated by Mg2+ (allosteric); inhibited by Ni2+, Cu2+, Zn2+, fluoride
   enzyme: phenylacetyl-CoA ligase [Penicillium chrysogenum], encoded by phl (O74725)
3. isopenicillin N + H2O => 6-aminopenicillanate + L-2-aminoadipate (RXN-17061)
   enzyme: isopenicillin N amidohydrolase, gene not recorded (protein acyl coenzyme A: isopenicillin N acyltransferase β subunit + acyl coenzyme A: isopenicillin N acyltransferase α subunit); activated by dithioerythritol, coenzyme A; inhibited by Pb2+, Zn2+, N-ethylmaleimide, p-chloromercuribenzoate
   enzyme: isopenicillin N amidohydrolase [Emericella nidulans], encoded by penDE (AN2623)
   enzyme: isopenicillin N amidohydrolase [Penicillium chrysogenum], encoded by penDE
4. 6-aminopenicillanate + phenylacetyl-CoA => penicillin G + coenzyme A + H+ (RXN-17062)
   enzyme: 6-aminopenicillanate acyltransferase [Emericella nidulans], encoded by penDE (AN2623)
   enzyme: 6-aminopenicillanate acyltransferase, gene not recorded (protein acyl coenzyme A: isopenicillin N acyltransferase β subunit + acyl coenzyme A: isopenicillin N acyltransferase α subunit); activated by coenzyme A, dithioerythritol; inhibited by Zn2+, p-chloromercuribenzoate, N-ethylmaleimide, Pb2+
   enzyme: 6-aminopenicillanate acyltransferase [Penicillium chrysogenum], encoded by penDE
   follows step 2

Genes (3): penDE, paaK, phl

Identifier: PWY-7716
Pathway class: Antibiotic Biosynthesis
Expected taxonomic range: Fungi
